A biochemical reaction

Equation:
[SoxY protein]-S-sulfosulfanyl-L-cysteine + H2O <=> [SoxY protein]-S-sulfanyl-L-cysteine + Sulfate

Compounds:
- H2O (C00001, H2O)
- Sulfate (C00059, H2SO4)
- [SoxY protein]-S-sulfosulfanyl-L-cysteine (C21815, C3H5NO4S3R2)
- [SoxY protein]-S-sulfanyl-L-cysteine (C21898)

Substrate-product pairs:
- [SoxY protein]-S-sulfosulfanyl-L-cysteine / [SoxY protein]-S-sulfanyl-L-cysteine (RC03529)

Name of this reaction: [SoxY protein]-S-sulfosulfanyl-L-cysteine sulfohydrolase
KEGG reaction R12096

Enzymes:
- S-sulfosulfanyl-L-cysteine sulfohydrolase (EC 3.1.6.20)

Orthologs:
- S-sulfosulfanyl-L-cysteine sulfohydrolase (soxB, K17224)

Cross-references:
- RHEA: 48267
